Candidate Homo sapiens genes, from OCR of the figure and alias matching: NPR3, NPR1

Caption: Redox-modulated processes in the SA-mediated control of gene expression. Model for the transcriptional control of genes representing three main groups of SA-regulated genes: SA-induced non-expressor of pathogenesis-related (PR) genes 1 (NPR1) -dependent late genes (PR1, Left); SA-induced NPR1-independent early genes [glutaredoxin C9 (GRXC9), Medium]; and JA/ET-induced SA-repressed genes [Octadecanoid-Responsive AP2/ERF domain protein 59 (ORA59), Right]. The temporal dynamics of the redox changes (Δ Redox) occurring during the defense response to stress are represented by the bar at the left, where blue indicates reductive states and red indicates oxidative states. The temporal dynamics in the formation of transcriptionally active and inactive complexes in the promoter of PR1, GRXC9, and ORA59, according to redox changes dynamics, are included in each panel. The places where ROS/SA, and JA/ET signals act in these pathways, is indicated by red arrows. The components identified (or suspected) as redox sensors in these pathways, whose mechanisms of action are discussed in the text, are indicated in color. TGA factors (red) are involved in the three pathways. Homodimers or heterodimers of TGA2 and TGA3 (T2T3) or TGA2 and TGA5 (T2T5) factors act as platforms for the formation of transcriptionally inactive and active complexes. Active complexes promote recruitment of RNA polymerase II (RNAPII) and gene transcription (red arrows at promoters). NPR1 (yellow) is the master co-activator for SA-inducible NPR1-dependent pathway and is redox-regulated by oxido-reduction of Cys residues. TRXh5 and GRXC9 (green) are oxidoreductases coded by SA-inducible genes, which catalyze reduction of NPR1 and of a still unknown component in GRXC9 and ORA59 promoters. Other transcriptional factors and co-factors not directly involved in redox regulation are shown in gray tones.
Paper: Salicylic acid and reactive oxygen species interplay in the transcriptional control of defense genes expression. Ariel Herrera-Vásquez, et al. Front Plant Sci. 2015;6:171. PMC4365548, F2
Pathway figure: Redox-modulated processes in the SA-mediated control of gene expression
